Choline (part 18 of 28)
Mus musculus, Comparative Toxicogenomics Database, MeSH D002794

- [Methionine deficiency co-treated with Choline deficiency co-treated with Folic Acid deficiency] results in increased expression of PAM mRNA (PMID 20938992)
- [Methionine deficiency co-treated with Choline deficiency co-treated with Folic Acid deficiency] results in increased methylation of PAM gene (PMID 20938992)
- [Methionine deficiency co-treated with Choline deficiency co-treated with Folic Acid deficiency] results in increased methylation of PANK3 gene (PMID 20938992)
- [Dietary Fats co-treated with Choline deficiency] results in increased expression of PANX1 mRNA (PMID 29246445)
- [Methionine deficiency co-treated with Choline deficiency co-treated with Folic Acid deficiency] results in increased expression of PANX1 mRNA (PMID 20938992)
- [Methionine deficiency co-treated with Choline deficiency co-treated with Folic Acid deficiency] results in increased methylation of PANX1 gene (PMID 20938992)
- PANX1 gene mutant form affects the susceptibility to [Dietary Fats co-treated with Choline deficiency] (PMID 29246445)
- [PANX1 gene mutant form affects the susceptibility to [Dietary Fats co-treated with Choline deficiency]] which results in decreased expression of XCL1 protein (PMID 29246445)
- PANX1 gene mutant form inhibits the reaction [[Dietary Fats co-treated with Choline deficiency] results in decreased expression of SCARNA6 mRNA] (PMID 29246445)
- PANX1 gene mutant form inhibits the reaction [[Dietary Fats co-treated with Choline deficiency] results in decreased expression of SLCO1A4 mRNA] (PMID 29246445)
- PANX1 gene mutant form inhibits the reaction [[Dietary Fats co-treated with Choline deficiency] results in increased expression of RCAN1 mRNA] (PMID 29246445)
- PANX1 gene mutant form inhibits the reaction [[Dietary Fats co-treated with Choline deficiency] results in increased expression of S100A11 mRNA] (PMID 29246445)
- PANX1 gene mutant form inhibits the reaction [[Dietary Fats co-treated with Choline deficiency] results in increased expression of SAA3 mRNA] (PMID 29246445)
- PANX1 gene mutant form inhibits the reaction [[Dietary Fats co-treated with Choline deficiency] results in increased expression of SLC17A4 mRNA] (PMID 29246445)
- PANX1 gene mutant form inhibits the reaction [[Dietary Fats co-treated with Choline deficiency] results in increased expression of SLC7A7 mRNA] (PMID 29246445)
- PANX1 gene mutant form inhibits the reaction [[Dietary Fats co-treated with Choline deficiency] results in increased expression of SLC7A8 mRNA] (PMID 29246445)
- PANX1 gene mutant form inhibits the reaction [[Dietary Fats co-treated with Choline deficiency] results in increased expression of TGM2 mRNA] (PMID 29246445)
- PANX1 gene mutant form inhibits the reaction [[Dietary Fats co-treated with Choline deficiency] results in increased expression of TIMP1 protein] (PMID 29246445)
- PANX1 gene mutant form inhibits the reaction [[Dietary Fats co-treated with Choline deficiency] results in increased expression of TIMP2 protein] (PMID 29246445)
- PANX1 gene mutant form inhibits the reaction [[Dietary Fats co-treated with Choline deficiency] results in increased expression of TLR13 mRNA] (PMID 29246445)
- PANX1 gene mutant form inhibits the reaction [[Dietary Fats co-treated with Choline deficiency] results in increased expression of TNFSF8 protein] (PMID 29246445)
- PANX1 gene mutant form inhibits the reaction [[Dietary Fats co-treated with Choline deficiency] results in increased expression of VIM mRNA] (PMID 29246445)
- PANX1 gene mutant form inhibits the reaction [[Dietary Fats co-treated with Choline deficiency] results in increased expression of VNN1 mRNA] (PMID 29246445)
- PANX1 gene mutant form promotes the reaction [[Dietary Fats co-treated with Choline deficiency] results in increased expression of SERPINA4-PS1 mRNA] (PMID 29246445)
- [Methionine deficiency co-treated with Choline deficiency co-treated with Folic Acid deficiency] results in decreased expression of PAPSS2 mRNA (PMID 20938992)
- [Methionine deficiency co-treated with Choline deficiency co-treated with Folic Acid deficiency] results in increased methylation of PAQR9 gene (PMID 20938992)
- [Methionine deficiency co-treated with Choline deficiency co-treated with Folic Acid deficiency] results in increased methylation of PARL gene (PMID 20938992)
- [Methionine deficiency co-treated with Choline deficiency co-treated with Folic Acid deficiency] results in decreased methylation of PARN gene (PMID 20938992)
- [Methionine deficiency co-treated with Choline deficiency co-treated with Folic Acid deficiency] results in increased methylation of PARP11 gene (PMID 20938992)
- [Methionine deficiency co-treated with Choline deficiency co-treated with Folic Acid deficiency] results in increased expression of PARP8 mRNA (PMID 20938992)
- [Methionine deficiency co-treated with Choline deficiency co-treated with Folic Acid deficiency] results in decreased expression of PARVA mRNA (PMID 20938992)
- [Methionine deficiency co-treated with Choline deficiency co-treated with Folic Acid deficiency] results in increased expression of PASK mRNA (PMID 20938992)
- [Methionine deficiency co-treated with Choline deficiency co-treated with Folic Acid deficiency] results in decreased methylation of PATL1 gene (PMID 20938992)
- [Methionine deficiency co-treated with Choline deficiency co-treated with Folic Acid deficiency] results in increased methylation of PAWR gene (PMID 20938992)
- [Methionine deficiency co-treated with Choline deficiency co-treated with Folic Acid deficiency] results in decreased methylation of PAX2 gene (PMID 20938992)
- [Methionine deficiency co-treated with Choline deficiency co-treated with Folic Acid deficiency] results in decreased methylation of PAX3 gene (PMID 20938992)
- [Methionine deficiency co-treated with Choline deficiency co-treated with Folic Acid deficiency] results in decreased methylation of PAX6 gene (PMID 20938992)
- [Methionine deficiency co-treated with Choline deficiency co-treated with Folic Acid deficiency] results in increased methylation of PAX7 gene (PMID 20938992)
- [Methionine deficiency co-treated with Choline deficiency co-treated with Folic Acid deficiency] results in increased expression of PBK mRNA (PMID 20938992)
- [Methionine deficiency co-treated with Choline deficiency co-treated with Folic Acid deficiency] results in decreased methylation of PBX3 gene (PMID 20938992)
- [Methionine deficiency co-treated with Choline deficiency co-treated with Folic Acid deficiency] results in decreased methylation of PCBP1 gene (PMID 20938992)
- [Methionine deficiency co-treated with Choline deficiency co-treated with Folic Acid deficiency] results in increased methylation of PCBP2 gene (PMID 20938992)
- [Methionine deficiency co-treated with Choline deficiency co-treated with Folic Acid deficiency] results in decreased expression of PCCA mRNA (PMID 20938992)
- [Methionine deficiency co-treated with Choline deficiency co-treated with Folic Acid deficiency] results in decreased methylation of PCDH10 gene (PMID 20938992)
- [Methionine deficiency co-treated with Choline deficiency co-treated with Folic Acid deficiency] results in increased methylation of PCDH7 gene (PMID 20938992)
- [Methionine deficiency co-treated with Choline deficiency co-treated with Folic Acid deficiency] results in increased methylation of PCDHA7 gene (PMID 20938992)
- [Methionine deficiency co-treated with Choline deficiency co-treated with Folic Acid deficiency] results in decreased methylation of PCDHAC2 gene (PMID 20938992)
- [Methionine deficiency co-treated with Choline deficiency co-treated with Folic Acid deficiency] results in increased expression of PCDHB17 mRNA (PMID 20938992)
- [Methionine deficiency co-treated with Choline deficiency co-treated with Folic Acid deficiency] results in increased expression of PCDHB21 mRNA (PMID 20938992)
- [Methionine deficiency co-treated with Choline deficiency co-treated with Folic Acid deficiency] results in increased expression of PCDHB22 mRNA (PMID 20938992)
- [Methionine deficiency co-treated with Choline deficiency co-treated with Folic Acid deficiency] results in increased expression of PCDHB7 mRNA (PMID 20938992)
- [Methionine deficiency co-treated with Choline deficiency co-treated with Folic Acid deficiency] results in increased methylation of PCDHGA11 gene (PMID 20938992)
- [Methionine deficiency co-treated with Choline deficiency co-treated with Folic Acid deficiency] results in increased methylation of PCDHGB8 gene (PMID 20938992)
- [Methionine deficiency co-treated with Choline deficiency co-treated with Folic Acid deficiency] results in decreased methylation of PCGF1 gene (PMID 20938992)
- 3,4,5,3',4'-pentachlorobiphenyl inhibits the reaction [[Methionine deficiency co-treated with Choline deficiency] results in increased expression of PCK1 mRNA] (PMID 28973532)
- [Methionine deficiency co-treated with Choline deficiency co-treated with 3,4,5,3',4'-pentachlorobiphenyl] results in decreased expression of PCK1 mRNA (PMID 28163111)
- [Methionine deficiency co-treated with Choline deficiency] results in increased expression of PCK1 mRNA (PMID 28973532)
- [Methionine deficiency co-treated with Choline deficiency co-treated with Folic Acid deficiency] results in increased expression of PCK2 mRNA (PMID 20938992)
- [Methionine deficiency co-treated with Choline deficiency co-treated with Folic Acid deficiency] results in decreased expression of PCMTD1 mRNA (PMID 20938992)
- [Methionine deficiency co-treated with Choline deficiency co-treated with Folic Acid deficiency] results in decreased methylation of PCNP gene (PMID 20938992)
- [Methionine deficiency co-treated with Choline deficiency co-treated with Folic Acid deficiency] results in increased expression of PCP4L1 mRNA (PMID 20938992)
- [Methionine deficiency co-treated with Choline deficiency co-treated with Folic Acid deficiency] results in increased methylation of PCSK1N gene (PMID 20938992)
- [Methionine deficiency co-treated with Choline deficiency co-treated with Folic Acid deficiency] results in decreased expression of PCSK5 mRNA (PMID 20938992)
- [Methionine deficiency co-treated with Choline deficiency co-treated with Folic Acid deficiency] results in decreased expression of PCSK6 mRNA (PMID 20938992)
- [Methionine deficiency co-treated with Choline deficiency co-treated with Folic Acid deficiency] results in decreased expression of PCTP mRNA (PMID 20938992)
- [Methionine deficiency co-treated with Choline deficiency co-treated with Folic Acid deficiency] results in decreased methylation of PDCD5 gene (PMID 20938992)
- [Methionine deficiency co-treated with Choline deficiency co-treated with Folic Acid deficiency] results in decreased methylation of PDE10A gene (PMID 20938992)
- [Methionine deficiency co-treated with Choline deficiency co-treated with Folic Acid deficiency] results in increased expression of PDE1A mRNA (PMID 20938992)
- [Methionine deficiency co-treated with Choline deficiency co-treated with Folic Acid deficiency] results in increased expression of PDE1B mRNA (PMID 20938992)
- [Methionine deficiency co-treated with Choline deficiency co-treated with Folic Acid deficiency] results in increased methylation of PDE1B gene (PMID 20938992)
- [Methionine deficiency co-treated with Choline deficiency co-treated with Folic Acid deficiency] results in decreased expression of PDE4DIP mRNA (PMID 20938992)
- [Methionine deficiency co-treated with Choline deficiency co-treated with Folic Acid deficiency] results in increased methylation of PDGFA gene (PMID 20938992)
- fuzheng huayu inhibits the reaction [[Methionine deficiency co-treated with Choline deficiency] results in increased expression of PDGFB mRNA] (PMID 38042390)
- [Methionine deficiency co-treated with Choline deficiency co-treated with Folic Acid deficiency] results in decreased methylation of and results in increased expression of PDGFB (PMID 20938992)
- [Methionine deficiency co-treated with Choline deficiency co-treated with Folic Acid deficiency] results in decreased methylation of PDGFB gene (PMID 20938992)
- [Methionine deficiency co-treated with Choline deficiency co-treated with Folic Acid deficiency] results in increased expression of PDGFB mRNA (PMID 20938992)
- [Methionine deficiency co-treated with Choline deficiency] results in increased expression of PDGFB mRNA (PMID 22915297, 38042390)
- Quercetin inhibits the reaction [[Methionine deficiency co-treated with Choline deficiency] results in increased expression of PDGFB mRNA] (PMID 22915297)
- tianhuang inhibits the reaction [[Methionine deficiency co-treated with Choline deficiency] results in increased expression of PDGFB mRNA] (PMID 38042390)
- [Methionine deficiency co-treated with Choline deficiency co-treated with Folic Acid deficiency] results in decreased methylation of and results in increased expression of PDGFC (PMID 20938992)
- [Methionine deficiency co-treated with Choline deficiency co-treated with Folic Acid deficiency] results in decreased methylation of PDGFC gene (PMID 20938992)
- [Methionine deficiency co-treated with Choline deficiency co-treated with Folic Acid deficiency] results in increased expression of PDGFC mRNA (PMID 20548288, 20938992)
- [Methionine deficiency co-treated with Choline deficiency co-treated with Folic Acid deficiency] results in increased expression of PDGFD mRNA (PMID 20548288, 20938992)
- [Methionine deficiency co-treated with Choline deficiency co-treated with Folic Acid deficiency] results in increased expression of PDGFRA mRNA (PMID 20548288, 20938992)
- [Methionine deficiency co-treated with Choline deficiency co-treated with Folic Acid deficiency] results in increased expression of PDGFRB mRNA (PMID 20938992)
- [Methionine deficiency co-treated with Choline deficiency co-treated with Folic Acid deficiency] results in decreased expression of PDHX mRNA (PMID 20938992)
- [Methionine deficiency co-treated with Choline deficiency co-treated with Folic Acid deficiency] results in decreased methylation of PDIA6 gene (PMID 20938992)
- [Methionine deficiency co-treated with Choline deficiency co-treated with Folic Acid deficiency] results in decreased methylation of and results in increased expression of PDK3 (PMID 20938992)
- [Methionine deficiency co-treated with Choline deficiency co-treated with Folic Acid deficiency] results in decreased methylation of PDK3 gene (PMID 20938992)
- [Methionine deficiency co-treated with Choline deficiency co-treated with Folic Acid deficiency] results in increased expression of PDK3 mRNA (PMID 20938992)
- [Methionine deficiency co-treated with Choline deficiency co-treated with Folic Acid deficiency] results in increased expression of PDK4 mRNA (PMID 20938992)
- [Methionine deficiency co-treated with Choline deficiency co-treated with Folic Acid deficiency] results in increased expression of PDLIM3 mRNA (PMID 20938992)
- [Methionine deficiency co-treated with Choline deficiency co-treated with Folic Acid deficiency] results in increased expression of PDLIM7 mRNA (PMID 20938992)
- [Methionine deficiency co-treated with Choline deficiency co-treated with Folic Acid deficiency] results in increased expression of PDP1 mRNA (PMID 20938992)
- [Methionine deficiency co-treated with Choline deficiency co-treated with Folic Acid deficiency] results in increased methylation of PDSS1 gene (PMID 20938992)
- [Methionine deficiency co-treated with Choline deficiency co-treated with Folic Acid deficiency] results in decreased methylation of PDX1 gene (PMID 20938992)
- [Methionine deficiency co-treated with Choline deficiency co-treated with Folic Acid deficiency] results in decreased expression of PDXK mRNA (PMID 20938992)
- [Methionine deficiency co-treated with Choline deficiency co-treated with Folic Acid deficiency] results in increased methylation of PDZD4 gene (PMID 20938992)
- [Methionine deficiency co-treated with Choline deficiency co-treated with Folic Acid deficiency] results in increased methylation of PDZRN3 gene (PMID 20938992)
- [Methionine deficiency co-treated with Choline deficiency co-treated with Folic Acid deficiency] results in increased expression of PEA15 mRNA (PMID 20938992)
- [Methionine deficiency co-treated with Choline deficiency co-treated with Folic Acid deficiency] results in increased methylation of PEBP1 gene (PMID 20938992)
- 3,4,5,3',4'-pentachlorobiphenyl promotes the reaction [[Methionine deficiency co-treated with Choline deficiency] results in increased expression of PECAM1 protein] (PMID 28973532)
- [Methionine deficiency co-treated with Choline deficiency co-treated with aroclor 1260] results in increased expression of PECAM1 protein (PMID 28163111)
- [Methionine deficiency co-treated with Choline deficiency] results in increased expression of PECAM1 protein (PMID 28973532)
- [Methionine deficiency co-treated with Choline deficiency co-treated with Folic Acid deficiency] results in decreased methylation of PELI1 gene (PMID 20938992)
- [Methionine deficiency co-treated with Choline deficiency co-treated with Folic Acid deficiency] results in increased methylation of PELI3 gene (PMID 20938992)
- [Methionine co-treated with Choline co-treated with Folic Acid co-treated with Betaine co-treated with Vitamin B 12 co-treated with Zinc] results in increased expression of PER2 mRNA (PMID 33549593)
- [Methionine deficiency co-treated with Choline deficiency co-treated with Folic Acid deficiency] results in decreased expression of PER3 mRNA (PMID 20938992)
- [Methionine deficiency co-treated with Choline deficiency co-treated with Folic Acid deficiency] results in increased expression of PES1 mRNA (PMID 20938992)
- [Methionine deficiency co-treated with Choline deficiency co-treated with Folic Acid deficiency] results in decreased methylation of PEX11G gene (PMID 20938992)
- [Methionine deficiency co-treated with Choline deficiency co-treated with Folic Acid deficiency] results in increased methylation of and results in decreased expression of PEX12 (PMID 20938992)
- [Methionine deficiency co-treated with Choline deficiency co-treated with Folic Acid deficiency] results in increased methylation of PEX12 gene (PMID 20938992)
- [Methionine deficiency co-treated with Choline deficiency co-treated with Folic Acid deficiency] results in increased expression of PF4 mRNA (PMID 20938992)
- [Methionine deficiency co-treated with Choline deficiency co-treated with Folic Acid deficiency] results in decreased methylation of PFDN4 gene (PMID 20938992)
- [Methionine deficiency co-treated with Choline deficiency co-treated with Folic Acid deficiency] results in decreased methylation of and results in increased expression of PFKFB2 (PMID 20938992)
- [Methionine deficiency co-treated with Choline deficiency co-treated with Folic Acid deficiency] results in decreased methylation of PFKFB2 gene (PMID 20938992)
- [Methionine deficiency co-treated with Choline deficiency co-treated with Folic Acid deficiency] results in increased expression of PFKFB2 mRNA (PMID 20938992)
- [Methionine deficiency co-treated with Choline deficiency co-treated with Folic Acid deficiency] results in increased expression of PFKFB4 mRNA (PMID 20938992)
- [Methionine deficiency co-treated with Choline deficiency co-treated with Folic Acid deficiency] results in increased expression of PFKP mRNA (PMID 20938992)
- [Methionine deficiency co-treated with Choline deficiency co-treated with Folic Acid deficiency] results in increased expression of PFN4 mRNA (PMID 20938992)
- [Methionine deficiency co-treated with Choline deficiency co-treated with Folic Acid deficiency] results in decreased methylation of PGAM5 gene (PMID 20938992)
- [Methionine deficiency co-treated with Choline deficiency co-treated with Folic Acid deficiency] results in decreased methylation of PGBD5 gene (PMID 20938992)
- [Methionine deficiency co-treated with Choline deficiency co-treated with Folic Acid deficiency] results in decreased methylation of PGC gene (PMID 20938992)
- [Methionine deficiency co-treated with Choline deficiency co-treated with Folic Acid deficiency] results in decreased methylation of and results in increased expression of PGD (PMID 20938992)
- [Methionine deficiency co-treated with Choline deficiency co-treated with Folic Acid deficiency] results in increased expression of PGD mRNA (PMID 20938992)
- [Methionine deficiency co-treated with Choline deficiency co-treated with Folic Acid deficiency] results in increased methylation of PGD gene (PMID 20938992)
- [Methionine deficiency co-treated with Choline deficiency co-treated with Folic Acid deficiency] results in increased methylation of PGF gene (PMID 20938992)
- [Methionine deficiency co-treated with Choline deficiency co-treated with Folic Acid deficiency] results in increased methylation of PGLS gene (PMID 20938992)
- [Methionine deficiency co-treated with Choline deficiency co-treated with Folic Acid deficiency] results in increased expression of PGLYRP1 mRNA (PMID 20938992)
- [Methionine deficiency co-treated with Choline deficiency co-treated with Folic Acid deficiency] results in increased expression of PGM2L1 mRNA (PMID 20938992)
- [Methionine deficiency co-treated with Choline deficiency co-treated with Folic Acid deficiency] results in increased expression of PGM3 mRNA (PMID 20938992)
- [Methionine deficiency co-treated with Choline deficiency co-treated with Folic Acid deficiency] results in increased methylation of PGM3 gene (PMID 20938992)
- [Methionine deficiency co-treated with Choline deficiency co-treated with Folic Acid deficiency] results in decreased expression of PGM5 mRNA (PMID 20938992)
- [Methionine deficiency co-treated with Choline deficiency co-treated with Folic Acid deficiency] results in increased methylation of PGM5 gene (PMID 20938992)
- [Methionine deficiency co-treated with Choline deficiency co-treated with Folic Acid deficiency] results in decreased methylation of PGPEP1 gene (PMID 20938992)
- [Methionine deficiency co-treated with Choline deficiency co-treated with Folic Acid deficiency] results in decreased methylation of PHB2 gene (PMID 20938992)
- [Methionine deficiency co-treated with Choline deficiency co-treated with Folic Acid deficiency] results in increased expression of PHC1 mRNA (PMID 20938992)
- [Methionine deficiency co-treated with Choline deficiency co-treated with Folic Acid deficiency] results in decreased methylation of PHC3 gene (PMID 20938992)
- [Methionine deficiency co-treated with Choline deficiency co-treated with Folic Acid deficiency] results in decreased methylation of PHF8 gene (PMID 20938992)
- [Methionine deficiency co-treated with Choline deficiency co-treated with Folic Acid deficiency] results in increased expression of PHGDH mRNA (PMID 20938992)
- [Methionine deficiency co-treated with Choline deficiency co-treated with Folic Acid deficiency] results in decreased methylation of PHKA1 gene (PMID 20938992)
- [Methionine deficiency co-treated with Choline deficiency co-treated with Folic Acid deficiency] results in increased expression of PHLDA3 mRNA (PMID 20938992)
- [Methionine deficiency co-treated with Choline deficiency co-treated with Folic Acid deficiency] results in decreased methylation of PHLDB1 gene (PMID 20938992)
- [Methionine deficiency co-treated with Choline deficiency co-treated with Folic Acid deficiency] results in decreased methylation of PHLDB2 gene (PMID 20938992)
- [Methionine deficiency co-treated with Choline deficiency co-treated with Folic Acid deficiency] results in increased methylation of PHLDB3 gene (PMID 20938992)
- [Methionine deficiency co-treated with Choline deficiency co-treated with Folic Acid deficiency] results in decreased expression of PHTF2 mRNA (PMID 20938992)
- [Methionine deficiency co-treated with Choline deficiency co-treated with Folic Acid deficiency] results in increased methylation of and results in decreased expression of PHTF2 (PMID 20938992)
- [Methionine deficiency co-treated with Choline deficiency co-treated with Folic Acid deficiency] results in increased methylation of PHTF2 gene (PMID 20938992)
- [Methionine deficiency co-treated with Choline deficiency co-treated with Folic Acid deficiency] results in decreased methylation of PIAS1 gene (PMID 20938992)
- [Methionine deficiency co-treated with Choline deficiency co-treated with Folic Acid deficiency] results in decreased methylation of PIF1 gene (PMID 20938992)
- [Methionine deficiency co-treated with Choline deficiency co-treated with Folic Acid deficiency] results in increased expression of PIGA mRNA (PMID 20938992)
- [Methionine deficiency co-treated with Choline deficiency co-treated with Folic Acid deficiency] results in increased methylation of PIGA gene (PMID 20938992)
- [Methionine deficiency co-treated with Choline deficiency co-treated with Folic Acid deficiency] results in decreased methylation of PIGB gene (PMID 20938992)
- [Methionine deficiency co-treated with Choline deficiency co-treated with Folic Acid deficiency] results in decreased methylation of PIGQ gene (PMID 20938992)
- [Methionine deficiency co-treated with Choline deficiency co-treated with Folic Acid deficiency] results in decreased methylation of PIGW gene (PMID 20938992)
- [Methionine deficiency co-treated with Choline deficiency co-treated with Folic Acid deficiency] results in decreased methylation of PIGY gene (PMID 20938992)
- [Methionine deficiency co-treated with Choline deficiency co-treated with Folic Acid deficiency] results in increased methylation of PIK3IP1 gene (PMID 20938992)
- [Methionine deficiency co-treated with Choline deficiency co-treated with Folic Acid deficiency] results in increased methylation of PIK3R3 gene (PMID 20938992)
- [Methionine deficiency co-treated with Choline deficiency co-treated with Folic Acid deficiency] results in increased expression of PIK3R5 mRNA (PMID 20938992)
- [Methionine deficiency co-treated with Choline deficiency co-treated with Folic Acid deficiency] results in decreased methylation of PIM1 gene (PMID 20938992)
- [Methionine deficiency co-treated with Choline deficiency co-treated with Folic Acid deficiency] results in increased expression of PIP4K2A mRNA (PMID 20938992)
- [Methionine deficiency co-treated with Choline deficiency co-treated with Folic Acid deficiency] results in increased methylation of PIP4K2B gene (PMID 20938992)
- [Methionine deficiency co-treated with Choline deficiency co-treated with Folic Acid deficiency] results in increased methylation of PITPNA gene (PMID 20938992)
- [Methionine deficiency co-treated with Choline deficiency co-treated with Folic Acid deficiency] results in decreased expression of PITPNC1 mRNA (PMID 20938992)
- [Methionine deficiency co-treated with Choline deficiency co-treated with Folic Acid deficiency] results in increased methylation of PITPNM1 gene (PMID 20938992)
- [Methionine deficiency co-treated with Choline deficiency co-treated with Folic Acid deficiency] results in decreased methylation of PITX2 gene (PMID 20938992)
- [Methionine deficiency co-treated with Choline deficiency co-treated with Folic Acid deficiency] results in increased expression of PIWIL2 mRNA (PMID 20938992)
- [Methionine deficiency co-treated with Choline deficiency co-treated with Folic Acid deficiency] results in increased expression of PKD2L2 mRNA (PMID 20938992)
- [Methionine deficiency co-treated with Choline deficiency co-treated with Folic Acid deficiency] results in increased methylation of PKDREJ gene (PMID 20938992)
- [Methionine deficiency co-treated with Choline deficiency co-treated with Folic Acid deficiency] results in increased expression of PKHD1 mRNA (PMID 20938992)
- [Methionine deficiency co-treated with Choline deficiency co-treated with Folic Acid deficiency] results in increased expression of PKIA mRNA (PMID 20938992)
- [Methionine deficiency co-treated with Choline deficiency co-treated with Folic Acid deficiency] results in increased expression of PKIB mRNA (PMID 20938992)
- [Methionine deficiency co-treated with Choline deficiency co-treated with Folic Acid deficiency] results in increased methylation of PKIG gene (PMID 20938992)
- 3,4,5,3',4'-pentachlorobiphenyl promotes the reaction [[Methionine deficiency co-treated with Choline deficiency] results in decreased expression of PKLR mRNA] (PMID 28973532)
- [Methionine deficiency co-treated with Choline deficiency] results in decreased expression of PKLR mRNA (PMID 28973532)
- [Methionine deficiency co-treated with Choline deficiency co-treated with Folic Acid deficiency] results in increased expression of PKM mRNA (PMID 20938992)
- [Methionine deficiency co-treated with Choline deficiency co-treated with Folic Acid deficiency] results in increased methylation of PKM gene (PMID 20938992)
- [Methionine deficiency co-treated with Choline deficiency co-treated with Folic Acid deficiency] results in increased expression of PKP1 mRNA (PMID 20938992)
- [Methionine deficiency co-treated with Choline deficiency co-treated with Folic Acid deficiency] results in increased expression of PLA2G4A mRNA (PMID 20938992)
